Organism: Homo sapiens

Receptors in cell-cell communication lists:
1. TAS1R2 (Taste receptor type 1 member 2): listed by MetaLinksDB; metabolite binding; score 947
2. TAS1R3 (Taste receptor type 1 member 3): listed by MetaLinksDB; metabolite binding; score 929
3. TRPV1 (Transient receptor potential cation channel subfamily V member 1): listed by MetaLinksDB; metabolite activation; score 700

Ligand: Saccharin